# wbbJ, putative lipopolysaccharide biosynthesis O-acetyl transferase (Escherichia coli K-12)

Lipid-related gene in the LIPID MAPS Proteome Database (LMP007566). Gene ID 946556. UniProt P37750.

Synonyms: ECK2027; JW2018; yefH
Summary: WbbJ contains hexapeptide repeats. [More information is available at EcoGene: EG11984].
Function: Putative O-acetyltransferase that transfers an O-acetyl group to the O antigen.
Pathway: Bacterial outer membrane biogenesis; lipopolysaccharide biosynthesis.
Similarity: Belongs to the transferase hexapeptide repeat family. {ECO:0000305}.
GO function: transferase activity, transferring acyl groups (IEA)
GO process: lipopolysaccharide biosynthetic process (IEA)
Domains: Bacterial transferase hexapeptide repeat; Trimeric LpxA-like